abietic acid biosynthesis

Source: MetaCyc pathway diagram

Processes:
1. GGPP => (+)-copalyl diphosphate
   catalysed by: (13E)-labda-7,13-dien-15-ol synthase [multifunctional]; chloroplastic isopimara-7,15-diene synthase [plastid]; levopimaradiene/abietadiene synthase; abietadiene synthase; multiradiene synthase / ent-copalyl diphosphate synthase; copalyl diphosphate synthase
2. (+)-copalyl diphosphate => diphosphate + abieta-7,13-diene
   catalysed by: levopimaradiene/abietadiene synthase; abietadiene synthase
3. O2 + NADPH + abieta-7,13-diene + H+ => abieta-7,13-dien-18-ol + H2O + NADP+
   catalysed by: abietadiene hydroxylase (inhibited by metyrapone, ancymidol, CO)
4. H+ + O2 + abieta-7,13-dien-18-ol + NADPH => NADP+ + H2O + abieta-7,13-dien-18,18-diol
   catalysed by: PtAO
5. abieta-7,13-dien-18,18-diol => H2O + abieta-7,13-diene-18-al
6. NADPH + O2 + abieta-7,13-diene-18-al => H2O + NADP+ + abieta-7,13-diene-18-oate
   catalysed by: PtAO
7. abieta-7,13-diene-18-al + NAD+ + H2O => NADH + abieta-7,13-diene-18-oate + 2 H+
   catalysed by: abietadienal dehydrogenase

Identifier: PWY-5411
